MetaCyc pathway: superpathway of cholesterol degradation I (cholesterol oxidase)

47 reactions in ModelSEED biochemistry, ordered through shared intermediates.

1. rxn03610 | R05298 | Pyruvate + Propanal <=> 4-Hydroxy-2-oxohexanoate | EC 4.1.3.-, 4.1.3.39, 4.1.3.43; dG'0 -2.7 +/- 0.3 kcal/mol (eQuilibrator)
2. rxn16807 | (2Z,4Z)-2-hydroxyhexa-2,4-dienoate hydro-lyase | H2O + (2Z,4Z)-2-Hydroxyhexa-2,4-dienoate <=> 4-Hydroxy-2-oxohexanoate | EC 4.2.1.132; dG'0 -4.4 +/- 0.5 kcal/mol (eQuilibrator)
3. rxn09944 | propanal:NAD+ oxidoreductase (CoA-acylating) | NAD + CoA + Propanal <=> NADH + H+ + Propionyl-CoA | EC 1.2.1.-, 1.2.1.87
4. rxn47297 | unnamed reaction | Succinyl-CoA + Propionyl-CoA <=> CoA + 5-carboxy-2-methyl-3-oxopentanoyl-CoA
5. rxn45581 | unnamed reaction | Acetyl-CoA + 5-carboxy-2-methyl-3-oxopentanoyl-CoA <=> CoA + 7-carboxy-4-methyl-3,5-dioxoheptanoyl-CoA | dG'0 7.4 +/- 0.4 kcal/mol (eQuilibrator)
6. rxn42676 | unnamed reaction | NAD + (3R)-7-carboxy-3-hydroxy-4-methyl-5-oxoheptanoyl-CoA <=> NADH + H+ + 7-carboxy-4-methyl-3,5-dioxoheptanoyl-CoA | dG'0 6.3 +/- 0.3 kcal/mol (eQuilibrator)
7. rxn23120 | cholest-4,24-dien-3,27-dione-26-CoA hydratase | 24-hydroxy-3-oxocholest-4-en-26-oyl-CoA <=> H2O + 3-oxocholest-4,24-dien-26-oyl-CoA | EC 4.2.1.-; dG'0 -0.2 +/- 0.5 kcal/mol (eQuilibrator)
8. rxn23121 | 3-hydroxyacyl-CoA dehydrogenase | NAD + 24-hydroxy-3-oxocholest-4-en-26-oyl-CoA <=> NADH + H+ + 3,24-dioxocholest-4-en-26-oyl-CoA | EC 1.1.1.35; dG'0 6.4 +/- 0.3 kcal/mol (eQuilibrator)
9. rxn23122 | propanoyl-CoA C-acyltransferase | CoA + 3,24-dioxocholest-4-en-26-oyl-CoA <=> Propionyl-CoA + 3-oxochol-4-en-24-oyl-CoA | EC 2.3.1.176
10. rxn23123 | RXN-12707.c | Acceptor + 3-oxochol-4-en-24-oyl-CoA <=> 3-oxochol-4,22-dien-24-oyl-CoA + Donor-H2 | EC 1.3.99.-
11. rxn23124 | RXN-12708.c | 22-hydroxy-3-oxochol-4-en-24-oyl-CoA <=> H2O + 3-oxochol-4,22-dien-24-oyl-CoA | EC 4.2.1.-; dG'0 0.6 +/- 0.4 kcal/mol (eQuilibrator)
12. rxn23125 | RXN-12709.c | NAD + 22-hydroxy-3-oxochol-4-en-24-oyl-CoA <=> NADH + H+ + 3,22-dioxochol-4-en-24-oyl-CoA | EC 1.1.1.35; dG'0 6.4 +/- 0.3 kcal/mol (eQuilibrator)
13. rxn23126 | acetyl-CoA C-acyltransferase | CoA + 3,22-dioxochol-4-en-24-oyl-CoA <=> Acetyl-CoA + 3-one-23,24-bisnorchol-4-en-22-yl-CoA | EC 2.3.1.16; dG'0 -7.4 +/- 0.4 kcal/mol (eQuilibrator)
14. rxn23146 | 3-oxo-23,24-bisnorchol-4-en-22-oyl-CoA 17(20)-dehydrogenase | Acceptor + 3-one-23,24-bisnorchol-4-en-22-yl-CoA <=> 3-oxo-23,24-bisnorchol-4,17(20)-dien-22-oyl-CoA + Donor-H2 | EC 1.3.99.-
15. rxn23147 | 3-oxo-23,24-bisnorchol-4,17(20)-dien-22-oyl-CoA hydratase | 3-oxo-23,24-bisnorchol-4-en-17-ol-22-oyl-CoA => H2O + 3-oxo-23,24-bisnorchol-4,17(20)-dien-22-oyl-CoA | EC 4.2.1.-
16. rxn23148 | 3-oxo-23,24-bisnorchol-4-en-17-ol-22-oyl-CoA lyase | 3-oxo-23,24-bisnorchol-4-en-17-ol-22-oyl-CoA <=> Propionyl-CoA + Androstenedione | EC 2.3.1.-
17. rxn23127 | androst-4-en-3,17-dione 1-dehydrogenase | Androstenedione + Acceptor <=> Androsta-1,4-diene-3,17-dione + Donor-H2 | EC 1.3.99.4
18. rxn16701 | androsta-1,4-diene-3,17-dione,NADH:oxygen oxidoreductase (9alpha-hydroxylating) | NADH + O2 + H+ + Androsta-1,4-diene-3,17-dione => H2O + NAD + 9alpha-Hydroxyandrosta-1,4-diene-3,17-dione | EC 1.14.13.142
19. rxn16723 | R09885 | 9alpha-Hydroxyandrosta-1,4-diene-3,17-dione <=> 3-Hydroxy-9,10-secoandrosta-1,3,5(10)-triene-9,17-dione
20. rxn16660 | 3-hydroxy-9,10-secoandrosta-1,3,5(10)-triene-9,17-dione,FMNH2:oxygen oxidoreductase | O2 + FMNH2 + 3-Hydroxy-9,10-secoandrosta-1,3,5(10)-triene-9,17-dione => H2O + FMN + 3,4-Dihydroxy-9,10-secoandrosta-1,3,5(10)-triene-9,17-dione | EC 1.14.14.12
21. rxn03152 | 3,4-Dihydroxy-9,10-secoandrosta-1,3,5(10)-triene-9,17-dione:oxygen 4,5-oxidoreductase (decyclizing) | O2 + 3,4-Dihydroxy-9,10-secoandrosta-1,3,5(10)-triene-9,17-dione => H+ + 3-Hydroxy-5,9,17-trioxo-4,5:9,10-disecoandrosta-1(10),2-dien-4-oate | EC 1.13.11.25
22. rxn16721 | 4,5:9,10-diseco-3-hydroxy-5,9,17-trioxoandrosta-1(10),2-diene-4-oate hydrolase ( (2Z,4Z)-2-hydroxyhexa-2,4-dienoate-forming) | H2O + 3-Hydroxy-5,9,17-trioxo-4,5:9,10-disecoandrosta-1(10),2-dien-4-oate => H+ + 3-[(3aS,4S,7aS)-7a-Methyl-1,5-dioxo-octahydro-1H-inden-4-yl]propanoate + (2Z,4Z)-2-Hydroxyhexa-2,4-dienoate | EC 3.7.1.17; dG'0 -12.6 +/- 0.6 kcal/mol (eQuilibrator)
23. rxn23149 | 3-[(3aS,4S,7aS)-7a-methyl-1,5-dioxo-octahydro-1H-inden-4-yl]propanoyl-CoA ligase | ATP + CoA + 3-[(3aS,4S,7aS)-7a-Methyl-1,5-dioxo-octahydro-1H-inden-4-yl]propanoate <=> PPi + AMP + 3-[(3aS,4S,7aS)-7a-methyl-1,5-dioxo-octahydro-1H-inden-4-yl]propanoyl-CoA | EC 6.2.1.3, 6.2.1.41; dG'0 -3.2 +/- 1.6 kcal/mol (dGPredictor)
24. rxn23150 | 5-hydroxy-3-[(3aS,4S,5R,7aS)-7a-methyl-1,5-dioxo-octahydro-1H-inden-4-yl]propanoyl-CoA 5-dehydrogenase | NADP + 5-hydroxy-3-[(3aS,4S,5R,7aS)-7a-methyl-1,5-dioxo-octahydro-1H-inden-4-yl]propanoyl-CoA <=> NADPH + H+ + 3-[(3aS,4S,7aS)-7a-methyl-1,5-dioxo-octahydro-1H-inden-4-yl]propanoyl-CoA | EC 1.1.1.145; dG'0 2.2 +/- 0.4 kcal/mol (eQuilibrator)
25. rxn23151 | 5-hydroxy-3-[(3aS,4S,5R,7aS)-7a-methyl-1,5-dioxo-octahydro-1H-inden-4-yl]propanoyl-CoA dehydrogenase | Acceptor + 5-hydroxy-3-[(3aS,4S,5R,7aS)-7a-methyl-1,5-dioxo-octahydro-1H-inden-4-yl]propanoyl-CoA <=> (2E)-3-[(3aS,4S,5R,7aS)-5-hydroxy-7a-methyl-1-oxo-octahydro-1H-inden-4-yl]prop-2-enoyl-CoA + Donor-H2 | EC 1.3.99.-
26. rxn23152 | (2E)-3-[(3aS,4S,5R,7aS)-5-hydroxy-7a-methyl-1-oxo-octahydro-1H-inden-4-yl]prop-2-enoate hydratase | 3-[(3aS,4S,5R,7aS)-5-hydroxy-7a-methyl-1-oxo-octahydro-1H-inden-4-yl]-3-hydroxypropanoyl-CoA <=> H2O + (2E)-3-[(3aS,4S,5R,7aS)-5-hydroxy-7a-methyl-1-oxo-octahydro-1H-inden-4-yl]prop-2-enoyl-CoA | EC 4.2.1.-; dG'0 0.6 +/- 0.4 kcal/mol (eQuilibrator)
27. rxn23153 | 3-[(3aS,4S,5R,7aS)-5-hydroxy-7a-methyl-1-oxo-octahydro-1H-inden-4-yl]-3-hydroxypropanoate dehydrogenase | NAD + 3-[(3aS,4S,5R,7aS)-5-hydroxy-7a-methyl-1-oxo-octahydro-1H-inden-4-yl]-3-hydroxypropanoyl-CoA <=> NADH + H+ + 3-[(3aS,4S,5R,7aS)-5-hydroxy-7a-methyl-1-oxo-octahydro-1H-inden-4-yl]-3-oxopropanoyl-CoA | EC 1.1.1.35; dG'0 6.4 +/- 0.3 kcal/mol (eQuilibrator)
28. rxn23154 | 3-[(3aS,4S,5R,7aS)-5-hydroxy-7a-methyl-1-oxo-octahydro-1H-inden-4-yl]-3-oxopropanoyl-CoA hydrolase | H2O + 3-[(3aS,4S,5R,7aS)-5-hydroxy-7a-methyl-1-oxo-octahydro-1H-inden-4-yl]-3-oxopropanoyl-CoA => Acetyl-CoA + H+ + 3-[(3aS,4S,5R,7aS)-5-hydroxy-7a-methyl-1-oxo-octahydro-1H-indene-4-carboxylate | EC 3.1.2.-; dG'0 -14.4 +/- 0.5 kcal/mol (eQuilibrator)
29. rxn45558 | unnamed reaction | Acetyl-CoA + 7-carboxy-4-methyl-5-oxoheptanoyl-CoA <=> CoA + 9-carboxy-6-methyl-3,7-dioxononanoyl-CoA | dG'0 7.4 +/- 0.4 kcal/mol (eQuilibrator)
30. rxn44501 | unnamed reaction | 9-carboxy-6-methyl-3,7-dioxononanoyl-CoA => H2O + (3R)-2-(2-carboxyethyl)-3-methyl-6-oxocyclohex-1-ene-1-carboxyl-CoA
31. rxn23174 | RXN-12778.c | O2 + Cholesterol => H2O2 + cholest-5-en-3-one | EC 1.1.3.6
32. rxn23109 | cholest-5-en-3-one isomerase | cholest-5-en-3-one <=> Cholestenone | EC 5.3.3.1; dG'0 0.0 +/- 0.0 kcal/mol (eQuilibrator)
33. rxn23197 | cholest-4-en-3-one 26-monooxygenase | NADH + O2 + H+ + Cholestenone => H2O + NAD + 3-oxocholest-4-en-26-ol | EC 1.14.13.141
34. rxn23199 | 3-oxocholest-4-en-26-ol 26-dehydrogenase | NAD + 3-oxocholest-4-en-26-ol <=> NADH + H+ + 3-oxocholest-4-en-26-al | EC 1.1.1.-; dG'0 6.9 +/- 0.3 kcal/mol (eQuilibrator)
35. rxn23198 | 3-oxocholest-4-en-26-al 26-oxidoreductase | H2O + NAD + 3-oxocholest-4-en-26-al => NADH + 2 H+ + 3-oxocholest-4-en-26-oate | EC 1.2.1.-; dG'0 -8.6 +/- 0.4 kcal/mol (eQuilibrator)
36. rxn23118 | 3-oxocholest-4-en-26-oate:CoA ligase | ATP + CoA + 3-oxocholest-4-en-26-oate <=> PPi + AMP + 3-oxocholest-4-en-26-oyl-CoA | EC 6.2.1.3, 6.2.1.42; dG'0 -2.8 +/- 0.4 kcal/mol (eQuilibrator)
37. rxn23119 | cholest-4-en-3,27-dione-26-CoA dehydrogenase | Acceptor + 3-oxocholest-4-en-26-oyl-CoA <=> 3-oxocholest-4,24-dien-26-oyl-CoA + Donor-H2 | EC 1.3.99.-
38. rxn45668 | unnamed reaction | NAD + 3-[(3aS,4S,5R,7aS)-5-hydroxy-7a-methyl-1-oxo-octahydro-1H-indene-4-carboxyl-CoA <=> NADH + H+ + (5R,7aS)-5-hydroxy-7a-methyl-1-oxo-3,5,6,7-tetrahydro-2H-indene-4-carboxyl-CoA
39. rxn44419 | unnamed reaction | NAD + (5R,7aS)-5-hydroxy-7a-methyl-1-oxo-3,5,6,7-tetrahydro-2H-indene-4-carboxyl-CoA <=> NADH + H+ + (5R,7aS)-7a-methyl-1,5-dioxo-3,5,6,7-tetrahydro-2H-indene-4-carboxyl-CoA | dG'0 2.2 +/- 0.4 kcal/mol (eQuilibrator)
40. rxn42102 | unnamed reaction | H2O + (5R,7aS)-7a-methyl-1,5-dioxo-3,5,6,7-tetrahydro-2H-indene-4-carboxyl-CoA <=> H+ + (3R)-2-(2-carboxyethyl)-3-methyl-6-oxocyclohex-1-ene-1-carboxyl-CoA
41. rxn47332 | unnamed reaction | ETF-Oxidized + 7-carboxy-4-methyl-5-oxoheptanoyl-CoA <=> ETF-Reduced + (2E)-7-carboxy-4-methyl-5-oxohept-2-enoyl-CoA
42. rxn40921 | unnamed reaction | H2O + (2E)-7-carboxy-4-methyl-5-oxohept-2-enoyl-CoA <=> (3R)-7-carboxy-3-hydroxy-4-methyl-5-oxoheptanoyl-CoA | dG'0 -0.6 +/- 0.4 kcal/mol (eQuilibrator)
43. rxn43896 | unnamed reaction | O2 + 2 H+ + 3-oxocholest-4-en-26-ol + 2 Reduced-ferredoxins <=> 2 H2O + 3-oxocholest-4-en-26-al + 2 Oxidized-ferredoxins
44. rxn44815 | unnamed reaction | O2 + H+ + 3-oxocholest-4-en-26-al + 2 Reduced-ferredoxins <=> H2O + 3-oxocholest-4-en-26-oate + 2 Oxidized-ferredoxins
45. rxn44693 | unnamed reaction | O2 + 2 H+ + Androsta-1,4-diene-3,17-dione + 2 Reduced-ferredoxins <=> H2O + 9alpha-Hydroxyandrosta-1,4-diene-3,17-dione + 2 Oxidized-ferredoxins
46. rxn47522 | unnamed reaction | O2 + 2 H+ + Cholestenone + 2 Reduced-ferredoxins <=> H2O + 3-oxocholest-4-en-26-ol + 2 Oxidized-ferredoxins
47. rxn48156 | unnamed reaction | Acetyl-CoA + 3-[(3aS,4S,5R,7aS)-5-hydroxy-7a-methyl-1-oxo-octahydro-1H-indene-4-carboxyl-CoA <=> CoA + 3-[(3aS,4S,5R,7aS)-5-hydroxy-7a-methyl-1-oxo-octahydro-1H-inden-4-yl]-3-oxopropanoyl-CoA | dG'0 7.4 +/- 0.4 kcal/mol (eQuilibrator)

Classes: Cholesterol Degradation; Steroid Degradation; Fatty Acid and Lipid Degradation; Degradation/Utilization/Assimilation

Contains: androstenedione degradation; cholesterol degradation to androstenedione I (cholesterol oxidase)